Pathway: 1-deoxy-D-xylulose 5-phosphate biosynthesis
Organism: Blochmanniella pennsylvanica (strain BPEN)

Class: Metabolic intermediate biosynthesis

Sub-pathway: 1-deoxy-D-xylulose 5-phosphate from D-glyceraldehyde 3-phosphate and pyruvate
Step 1 of 1: 1-deoxy-D-xylulose-5-phosphate synthase, gene dxs (BPEN_244), UniProt Q493G7, EC 2.2.1.7
  D-glyceraldehyde 3-phosphate + pyruvate + H(+) = 1-deoxy-D-xylulose 5-phosphate + CO2 [RHEA:12605]
  Cofactors: Mg(2+), thiamine diphosphate
  Evidence for the pathway: by sequence model
